Organism: Aromatoleum aromaticum (strain DSM 19018 / LMG 30748 / EbN1) (Azoarcus sp. (strain EbN1))

Sub-pathway: L-serine from 3-phospho-D-glycerate
Step 2 of 3: Phosphoserine aminotransferase, gene serC (AZOSEA04920), UniProt Q5P7U7, EC 2.6.1.52
  O-phospho-L-serine + 2-oxoglutarate = 3-phosphooxypyruvate + L-glutamate [RHEA:14329]
  4-(phosphooxy)-L-threonine + 2-oxoglutarate = (R)-3-hydroxy-2-oxo-4-phosphooxybutanoate + L-glutamate [RHEA:16573]
  Cofactors: pyridoxal 5'-phosphate
  Location: Cytoplasm
  Function: Catalyzes the reversible conversion of 3-phosphohydroxypyruvate to phosphoserine and of 3-hydroxy-2-oxo-4-phosphonooxybutanoate to phosphohydroxythreonine.
  Evidence for the pathway: by sequence model

Pathway: L-serine biosynthesis (amino-acid biosynthesis) in Aromatoleum aromaticum (strain DSM 19018 / LMG 30748 / EbN1) (Azoarcus sp. (strain EbN1)).
